# coniferyl aldehyde:NADP+ oxidoreductase (CoA-feruloylating)
KEGG reaction R02193

Equation
Coniferyl aldehyde + CoA + NADP+ <=> Feruloyl-CoA + NADPH + H+

Compounds
  NADPH (C00005, C21H30N7O17P3)
  NADP+ (C00006, C21H29N7O17P3)
  CoA (C00010, C21H36N7O16P3S)
  H+ (C00080, H)
  Feruloyl-CoA (C00406, C31H44N7O19P3S)
  Coniferyl aldehyde (C02666, C10H10O3)

Substrate-product pairs
  NADPH / NADP+ (RC00001)
  CoA / Feruloyl-CoA (RC00004)
  Feruloyl-CoA / Coniferyl aldehyde (RC00566)

Pathways
  Phenylpropanoid biosynthesis (map00940)
  Metabolic pathways (map01100)
  Biosynthesis of secondary metabolites (map01110)

Modules
  Monolignol biosynthesis, phenylalanine/tyrosine => monolignol (M00039)

Enzymes
  cinnamoyl-CoA reductase (EC 1.2.1.44)

Orthologs
  cinnamoyl-CoA reductase (CCR, K09753): Arabidopsis CCR1, AT1G51410, CCR2, AT5G19440

Cross-references
  RHEA: 64651
